substance P + H2O = substance P(1-8) + Gly-L-Leu-L-Met-NH2
Rhea reaction RHEA:71463

Left side:
- substance P [substance P(3+)]: CHEBI:190692; formula C63H101N18O13S, charge 3; SMILES CSCC[C@H](NC(=O)[C@H](CC(C)C)NC(=O)CNC(=O)[C@H](Cc1ccccc1)NC(=O)[C@H](Cc1ccccc1)NC(=O)[C@H](CCC(N)=O)NC(=O)[C@H](CCC(N)=O)NC(=O)[C@@H]1CCCN1C(=O)[C@H](CCCC[NH3+])NC(=O)[C@@H]1CCCN1C(=O)[C@@H]([NH3+])CCCNC(N)=[NH2+])C(N)=O
- H2O [water]: CHEBI:15377; formula H2O, charge 0; SMILES O
Right side:
- substance P(1-8) [substance P(1-8)(2+)]: CHEBI:190694; formula C50H76N14O11, charge 2; SMILES NC(=[NH2+])NCCC[C@H]([NH3+])C(=O)N1CCC[C@H]1C(=O)N[C@@H](CCCC[NH3+])C(=O)N1CCC[C@H]1C(=O)N[C@@H](CCC(N)=O)C(=O)N[C@@H](CCC(N)=O)C(=O)N[C@@H](Cc1ccccc1)C(=O)N[C@@H](Cc1ccccc1)C(=O)[O-]
- Gly-L-Leu-L-Met-NH2 [Gly-L-Leu-L-Met-NH2(1+)]: CHEBI:190699; formula C13H27N4O3S, charge 1; SMILES CSCC[C@H](NC(=O)[C@H](CC(C)C)NC(=O)C[NH3+])C(N)=O
Reaction SMILES (left to right): CSCC[C@H](NC(=O)[C@H](CC(C)C)NC(=O)CNC(=O)[C@H](CC1=CC=CC=C1)NC(=O)[C@H](CC1=CC=CC=C1)NC(=O)[C@H](CCC(N)=O)NC(=O)[C@H](CCC(N)=O)NC(=O)[C@@H]1CCCN1C(=O)[C@H](CCCC[NH3+])NC(=O)[C@@H]1CCCN1C(=O)[C@@H]([NH3+])CCCNC(N)=[NH2+])C(N)=O.[H]O[H]>>NC(=[NH2+])NCCC[C@H]([NH3+])C(=O)N1CCC[C@H]1C(=O)N[C@@H](CCCC[NH3+])C(=O)N1CCC[C@H]1C(=O)N[C@@H](CCC(N)=O)C(=O)N[C@@H](CCC(N)=O)C(=O)N[C@@H](CC1=CC=CC=C1)C(=O)N[C@@H](CC1=CC=CC=C1)C(=O)[O-].CSCC[C@H](NC(=O)[C@H](CC(C)C)NC(=O)C[NH3+])C(N)=O
Status: approved, chemically balanced.

Enzymes curated in Swiss-Prot (9 proteins, 9 organisms):
- Homo sapiens (Human): ACE, Angiotensin-converting enzyme (P12821; physiological direction left-to-right; experimental; PMID:6208535)
- Bos taurus (Bovine): ACE, Angiotensin-converting enzyme (P12820; physiological direction left-to-right; by similarity)
- Gallus gallus (Chicken): ACE, Angiotensin-converting enzyme (Q10751; physiological direction left-to-right; by similarity)
- Mesocricetus auratus (Golden hamster): Ace, Angiotensin-converting enzyme (Q50JE5; physiological direction left-to-right; by similarity)
- Mus musculus (Mouse): Ace, Angiotensin-converting enzyme (P09470; physiological direction left-to-right; by similarity)
- Oryctolagus cuniculus (Rabbit): ACE, Angiotensin-converting enzyme (P12822; physiological direction left-to-right; by similarity)
- Pan troglodytes (Chimpanzee): ACE, Angiotensin-converting enzyme (Q9GLN7; physiological direction left-to-right; by similarity)
- Rattus norvegicus (Rat): Ace, Angiotensin-converting enzyme (P47820; physiological direction left-to-right; by similarity)
- Sus scrofa (Pig): ACE, Angiotensin-converting enzyme (F1RRW5; physiological direction left-to-right; by similarity)

Literature: PMID:6208535
